Pathway figure: Integrated Analysis of Metabolites and Microorganisms Reveals the Anthracnose Resistance Benefits from Cyanidin Mediated by Proteobacteria in Tea Plants
Paper: Integrated Analysis of Metabolites and Microorganisms Reveals the Anthracnose Resistance Benefits from Cyanidin Mediated by Proteobacteria in Tea Plants. Dandan You, et al. Int J Mol Sci. 2024 Nov;25(21). PMC11546406, F3

Caption: Differential anthocyanin metabolic pathway (Red marks indicates metabolites decreased in purple leaves but increased in green leaves after infection)
